# 6,7-dimethyl-8-ribityllumazine synthase (gene RIBH, UniProt A7GWZ6, HMDBP13892); also called DMRL synthase, LS, Lumazine synthase

Organism: Campylobacter curvus 525.92
EC: 2.5.1.78
Specific function: Catalyzes the formation of 6,7-dimethyl-8-ribityllumazine by condensation of 5-amino-6-(D-ribitylamino)uracil with 3,4-dihydroxy-2-butanone 4-phosphate. This is the penultimate step in the biosynthesis of riboflavin.
Domains: DMRL_synthase (PF00885)

## Associated metabolites
Lumazine

## Pathways
Biosynthesis of cofactors (map01240); Biosynthesis of secondary metabolites (map01110); riboflavin biosynthesis; Riboflavin metabolism (map00740)

## Gene Ontology
Biological process: riboflavin biosynthetic process
Cellular component: riboflavin synthase complex
Molecular function: 6,7-dimethyl-8-ribityllumazine synthase activity